Target: MAP1LC3C
Organism: Homo sapiens
Identifier: Q9BXW4
Protein name: Microtubule-associated protein 1 light chain 3 gamma

Regulation collected from pathway and interaction resources:
ATG4B (Cysteine protease ATG4B) activates MAP1LC3C [HINT, HuRI, IntAct, KEGG-MEDICUS, SIGNOR; PMID 20562859, 28287329, 31857374, 32296183, 15187094]
ATG7 (Ubiquitin-like modifier-activating enzyme ATG7) activates MAP1LC3C [HINT, SIGNOR; PMID 20562859, 31857374, 22170151]
TP53INP1 (Tumor protein p53-inducible nuclear protein 1) activates MAP1LC3C [HuRI, SIGNOR; PMID 22421968]
Signalling regulators without a cited paper, each acts on MAP1LC3C: TBK1 [PhosphoSite]
hsa-miR-26b* targets the mRNA of MAP1LC3C [ncRDeathDB; PMID 19088304]
hsa-miR-26b-5p targets the mRNA of MAP1LC3C [ncRDeathDB; PMID 19088304]
Phosphorylation at Ser93 by TBK1 [PhosphoSite]
Phosphorylation at Ser96 by TBK1 [PhosphoSite]
Binding partners, no direction known: ATG101 [HINT, IntAct; PMID 20562859, 24290141]; ATG13 [DIP, ELM, HINT, IntAct; PMID 24290141, 31053714, 20562859, 28253953]; ATG16L1 [SPIKE; PMID 20562859]; ATG5 [SPIKE; PMID 20562859]; CALCOCO2 [BioGRID, ELM, HINT, HuRI, InnateDB, Lit-BM-17; PMID 33723372, 23022382, 26451915, 25771791]; CLTC [SPIKE; PMID 20562859]; FYCO1 [ELM, HINT; PMID 27246247, 20562859, 31857374]; GABARAP [SPIKE; PMID 20562859]; KBTBD6 [HINT, IntAct; PMID 20562859, 25684205]; KBTBD7 [HINT, IntAct; PMID 20562859, 25684205]; PIK3C3 [ELM, SPIKE; PMID 30767700, 20562859]; PIK3R4 [SPIKE; PMID 20562859]; PLEKHM1 [ELM, HINT; PMID 28655748]; RB1CC1 [ELM, HINT, SPIKE; PMID 31053714, 20562859, 24290141, 28253953]; SF3A1 [SPIKE; PMID 20562859]; SQSTM1 [ELM, HINT, InnateDB, IntAct, SPIKE; PMID 31053714, 19250911, 20562859, 24668264, 29426817, 37219487, 23022382, 33436498, 34799561]; TAX1BP1 [HINT, HuRI, Lit-BM-17; PMID 23209807, 26451915]; TFCP2 [SPIKE; PMID 20562859]; TNIP1 [HINT, HuRI; PMID 36574265]; ULK1 [ELM, HINT, IntAct; PMID 31053714, 20562859, 24290141, 28253953]; USP11 [SPIKE; PMID 20562859]

Intercellular roles and location: intracellular
SIGNOR pathways: Autophagy